acanthoside B
Mus musculus, Comparative Toxicogenomics Database, MeSH C087806

Interactions in context:
- acanthoside B inhibits the reaction [Scopolamine results in increased expression of ACHE protein] (PMID 31077737)
- [acanthoside B co-treated with Scopolamine] results in increased expression of BDNF protein (PMID 31077737)
- acanthoside B inhibits the reaction [Scopolamine results in decreased activity of CAT protein] (PMID 31077737)
- acanthoside B inhibits the reaction [Scopolamine results in decreased phosphorylation of CREB1 protein] (PMID 31077737)
- acanthoside B inhibits the reaction [Scopolamine results in decreased expression of IL10 protein] (PMID 31077737)
- acanthoside B inhibits the reaction [Scopolamine results in increased expression of IL1B protein] (PMID 31077737)
- acanthoside B inhibits the reaction [Scopolamine results in increased expression of IL6 protein] (PMID 31077737)
- acanthoside B inhibits the reaction [Scopolamine results in increased expression of NOS2 protein] (PMID 31077737)
- [acanthoside B co-treated with Scopolamine] results in increased phosphorylation of NTRK2 protein (PMID 31077737)
- acanthoside B inhibits the reaction [Scopolamine results in increased expression of PTGS2 protein] (PMID 31077737)
- acanthoside B inhibits the reaction [Scopolamine results in increased expression of TNF protein] (PMID 31077737)

Effects on cell and tissue processes:
- acanthoside B inhibits the reaction [Scopolamine results in decreased glutathione peroxidase activity], in Hippocampus (PMID 31077737)
- acanthoside B affects the reaction [Scopolamine affects learning or memory] (PMID 31077737)
- acanthoside B inhibits the reaction [[Scopolamine results in increased lipid catabolic process] which results in increased abundance of Malondialdehyde], in Hippocampus (PMID 31077737)
- acanthoside B inhibits the reaction [Scopolamine results in decreased superoxide dismutase activity], in Hippocampus (PMID 31077737)
